1-(5-Isoquinolinesulfonyl)-2-Methylpiperazine
Homo sapiens, Comparative Toxicogenomics Database, MeSH D019307

1-(5-Isoquinolinesulfonyl)-2-Methylpiperazine results in decreased activity of protein:
- TERT (PMID 9434777)
- TGFB1 (PMID 8940178)

Interactions in context:
- 1-(5-Isoquinolinesulfonyl)-2-Methylpiperazine inhibits the reaction [Silicon Dioxide results in increased expression of CD69 protein] (PMID 15790520)
- 1-(5-Isoquinolinesulfonyl)-2-Methylpiperazine inhibits the reaction [CNTF protein affects the phosphorylation of and affects the activity of STAT1 protein] (PMID 11882386)
- 1-(5-Isoquinolinesulfonyl)-2-Methylpiperazine inhibits the reaction [CNTF protein affects the phosphorylation of and affects the activity of STAT3 protein] (PMID 11882386)
- 1-(5-Isoquinolinesulfonyl)-2-Methylpiperazine inhibits the reaction [Hemin results in increased expression of FOS mRNA] (PMID 10381381)
- [SB 203580 co-treated with 1-(5-Isoquinolinesulfonyl)-2-Methylpiperazine] inhibits the reaction [jasplakinolide results in increased expression of GDF15 protein] (PMID 23996089)
- [SB 203580 co-treated with 1-(5-Isoquinolinesulfonyl)-2-Methylpiperazine] inhibits the reaction [latrunculin B results in increased expression of GDF15 protein] (PMID 23996089)
- [SB 203580 co-treated with 1-(5-Isoquinolinesulfonyl)-2-Methylpiperazine] inhibits the reaction [Tetradecanoylphorbol Acetate results in increased expression of GDF15 protein] (PMID 23996089)
- 1-(5-Isoquinolinesulfonyl)-2-Methylpiperazine inhibits the reaction [coniferaldehyde results in increased expression of HMOX1 protein] (PMID 26275128)
- 1-(5-Isoquinolinesulfonyl)-2-Methylpiperazine inhibits the reaction [Dimaprit results in increased expression of HRH2 mRNA] (PMID 9187264)
- 1-(5-Isoquinolinesulfonyl)-2-Methylpiperazine inhibits the reaction [Tetradecanoylphorbol Acetate promotes the reaction [Buthionine Sulfoximine results in increased expression of ICAM1 protein]] (PMID 11164475)
- 1-(5-Isoquinolinesulfonyl)-2-Methylpiperazine inhibits the reaction [Tetradecanoylphorbol Acetate results in increased expression of ICAM1 protein] (PMID 11164475)
- 1-(5-Isoquinolinesulfonyl)-2-Methylpiperazine inhibits the reaction [Paraquat results in increased expression of JUN mRNA] (PMID 7662713)
- 1-(5-Isoquinolinesulfonyl)-2-Methylpiperazine inhibits the reaction [Tetrachlorodibenzodioxin results in increased expression of PLA2G4A mRNA] (PMID 18938131)
- 1-(5-Isoquinolinesulfonyl)-2-Methylpiperazine inhibits the reaction [Tetrachlorodibenzodioxin results in increased expression of PTGS2 mRNA] (PMID 18938131)
- 1-(5-Isoquinolinesulfonyl)-2-Methylpiperazine inhibits the reaction [TGFB1 protein results in increased expression of RARA mRNA] (PMID 8940178)

Effects on cell and tissue processes:
- 1-(5-Isoquinolinesulfonyl)-2-Methylpiperazine results in increased apoptotic process, in Blood Cells, HL-60 Cells (PMID 10353256)
- Acetylcysteine inhibits the reaction [1-(5-Isoquinolinesulfonyl)-2-Methylpiperazine results in increased apoptotic process], in Blood Cells, HL-60 Cells (PMID 10353256)
- CAT protein inhibits the reaction [1-(5-Isoquinolinesulfonyl)-2-Methylpiperazine results in increased apoptotic process], in Blood Cells, HL-60 Cells (PMID 10353256)
- Mercaptoethanol inhibits the reaction [1-(5-Isoquinolinesulfonyl)-2-Methylpiperazine results in increased apoptotic process], in Blood Cells, HL-60 Cells (PMID 10353256)
- phenyl-N-tert-butylnitrone inhibits the reaction [1-(5-Isoquinolinesulfonyl)-2-Methylpiperazine results in increased apoptotic process], in Blood Cells, HL-60 Cells (PMID 10353256)
- Vitamin E inhibits the reaction [1-(5-Isoquinolinesulfonyl)-2-Methylpiperazine results in increased apoptotic process], in Blood Cells, HL-60 Cells (PMID 10353256)
- 1-(5-Isoquinolinesulfonyl)-2-Methylpiperazine inhibits the reaction [Calcitriol promotes the reaction [Capsaicin results in increased cell differentiation]], in HL-60 Cells (PMID 11408028)
- 1-(5-Isoquinolinesulfonyl)-2-Methylpiperazine inhibits the reaction [Capsaicin promotes the reaction [Calcitriol results in increased cell differentiation]], in HL-60 Cells (PMID 11408028)
- 1-(5-Isoquinolinesulfonyl)-2-Methylpiperazine inhibits the reaction [Capsaicin promotes the reaction [Tretinoin results in increased cell differentiation]], in HL-60 Cells (PMID 11408028)
- 1-(5-Isoquinolinesulfonyl)-2-Methylpiperazine inhibits the reaction [Tretinoin promotes the reaction [Capsaicin results in increased cell differentiation]], in HL-60 Cells (PMID 11408028)
- 1-(5-Isoquinolinesulfonyl)-2-Methylpiperazine inhibits the reaction [1,2-dioctanoylglycerol results in increased histamine secretion mediated by immunoglobulin], in Basophils (PMID 2437919)
- 1-(5-Isoquinolinesulfonyl)-2-Methylpiperazine inhibits the reaction [Phorbol Esters results in increased histamine secretion mediated by immunoglobulin], in Basophils (PMID 2437919)
- 1-(5-Isoquinolinesulfonyl)-2-Methylpiperazine inhibits the reaction [Tetradecanoylphorbol Acetate promotes the reaction [Buthionine Sulfoximine results in increased prostaglandin biosynthetic process]], in Human Umbilical Vein Endothelial Cells, Cells, Cultured (PMID 11164475)
- 1-(5-Isoquinolinesulfonyl)-2-Methylpiperazine inhibits the reaction [Tetradecanoylphorbol Acetate results in increased prostaglandin biosynthetic process], in Human Umbilical Vein Endothelial Cells, Cells, Cultured (PMID 11164475)
- 1-(5-Isoquinolinesulfonyl)-2-Methylpiperazine inhibits the reaction [Paraquat results in increased protein kinase C activity], in Lung, Cell Line (PMID 7662713)
- 1-(5-Isoquinolinesulfonyl)-2-Methylpiperazine results in increased protein kinase C deactivation, in Neutrophils, Membranes (PMID 8549643)
- 1-(5-Isoquinolinesulfonyl)-2-Methylpiperazine inhibits the reaction [Paraquat results in increased protein phosphorylation], in Lung, Cell Line (PMID 7662713)
- 1-(5-Isoquinolinesulfonyl)-2-Methylpiperazine promotes the reaction [cystathionine ketimine promotes the reaction [[N-Formylmethionine Leucyl-Phenylalanine results in increased superoxide anion generation] which results in increased abundance of Superoxides]], in Neutrophils (PMID 10708546)
- 1-(5-Isoquinolinesulfonyl)-2-Methylpiperazine promotes the reaction [N-acetyl-S-(3-oxo-3-carboxy-n-propyl)cysteine promotes the reaction [[N-Formylmethionine Leucyl-Phenylalanine results in increased superoxide anion generation] which results in increased abundance of Superoxides]], in Neutrophils (PMID 10708546)
